D-galactose detoxification (MetaCyc pathway; reactions matched in BKMS-react)

1. UDP-alpha-D-glucose = UDP-alpha-D-galactose
   enzyme: UDP-glucosamine 4-epimerase (EC 5.1.3.16); UDP-glucose 4-epimerase (EC 5.1.3.2) [Homo sapiens GALE; Mus musculus Gale; Saccharomyces cerevisiae S288C GAL10; Escherichia coli K-12 galE; Arabidopsis thaliana UGE1, UGE2, UGE3, UGE4, UGE5; Bacillus subtilis subsp. subtilis str. 168 galE]; UDP-N-acetylglucosamine 4-epimerase (EC 5.1.3.7) [Homo sapiens GALE; Mus musculus Gale; Bacillus subtilis subsp. subtilis str. 168 galE]
   note: natural substrates
   ids: KEGG R00291; MetaCyc UDPGLUCEPIM-RXN; SABIO-RK 70,8974; BRENDA BR195
2. ATP + alpha-D-galactose = ADP + alpha-D-galactose 1-phosphate
   enzyme: N-acetylgalactosamine kinase (EC 2.7.1.157) [Homo sapiens GALK2; Mus musculus Galk2]; N-acetylhexosamine 1-kinase (EC 2.7.1.162); galactokinase (EC 2.7.1.6) [Homo sapiens GALK1; Mus musculus Galk1; Saccharomyces cerevisiae S288C GAL1; Escherichia coli K-12 galK; Arabidopsis thaliana GAL1; Bacillus subtilis subsp. subtilis str. 168 galK]
   note: natural substrates
   ids: KEGG R01092; MetaCyc GALACTOKIN-RXN; SABIO-RK 1354; BRENDA BR47790,BS357670,BS376316
3. UTP + alpha-D-galactose 1-phosphate = diphosphate + UDP-alpha-D-galactose
   enzyme: UTP-hexose-1-phosphate uridylyltransferase (EC 2.7.7.10); UTP-monosaccharide-1-phosphate uridylyltransferase (EC 2.7.7.64) [Arabidopsis thaliana USP]; UTP-glucose-1-phosphate uridylyltransferase (EC 2.7.7.9) [Homo sapiens UGP2; Mus musculus Ugp2; Saccharomyces cerevisiae S288C UGP1, YHL012W; Escherichia coli K-12 galF, galU; Arabidopsis thaliana GLCNAC1PUT2, UGP1, UGP2, UGP3; Bacillus subtilis subsp. subtilis str. 168 gtaB, yngB, ytdA]
   note: natural substrates
   ids: KEGG R00502; MetaCyc UTPHEXPURIDYLYLTRANS-RXN; SABIO-RK 932; BRENDA BR47859,BS385894
Gene names in square brackets are Swiss-Prot proteins with that EC number.